Possible Homo sapiens genes, matched automatically to the figure's text: IDH1, IDH2, MDH1, AGA, PRX, SOD2, NADK, NNT, NDP

Caption: The redox states of the mitochondrial NAD and NADP pools are determined by a range of interconnected pathways. The redox state of cytosolic NAD and NADP, determined by the activities of glycolysis, lactate dehydrogenase (LDH) and the pentose phosphate pathway (PPP), may be indirectly passed to the mitochondria via the malate-aspartate (MA) shuttle and citrate-α-ketoglutarate shuttles (Cα) respectively. These rely on the actions of the aspartate-glutamate (AGA) and malate α-ketoglutarate (MαA) antiporters and the citrate carrier (CC). Inside the mitochondria, pyruvate produced by glycolysis, imported via the mitochondrial pyruvate carrier (MPC), may be converted into acetyl CoA by the pyruvate dehydrogenase (PDH) complex, permitting its oxidation in the TCA cycle to produce NADH. This may then be used to produce ATP at the electron transport chain (ETC) or be converted into NADPH at the nicotinamide nucleotide transhydrogenase (NNT). NADPH may then be used to maintain the glutathione peroxidase (GPX) or peroxiredoxin (PRX) antioxidant systems via the glutathione (GR) and thioredoxin (TR) reductase enzymes.
Paper: Investigating mitochondrial redox state using NADH and NADPH autofluorescence. Thomas S. Blacker, et al. Free Radic Biol Med. 2016 Nov;100:53-65. PMC5145803, Fig. 1
Pathway figure: Redox states of the mitochondrial NAD and NADP pools are determined by a range of interconnected pathways
